MNXR196014: R07466

Reaction: campestanol (MNXM1371753) = 5alpha-campestan-3-one (MNXM735167)
Not balanced or not checked.
Compounds:
- campestanol (MNXM1371753; chebi:36799), C28H50O, charge 0, SMILES CC(C)[C@H](C)CC[C@@H](C)[C@H]1CC[C@H]2[C@@H]3CC[C@H]4C[C@@H](O)CC[C@]4(C)[C@H]3CC[C@]12C
- 5alpha-campestan-3-one (MNXM735167; chebi:18533), C28H48O, charge 0, SMILES CC(C)[C@H](C)CC[C@@H](C)[C@H]1CC[C@H]2[C@@H]3CC[C@H]4CC(=O)CC[C@]4(C)[C@H]3CC[C@]12C

The same reaction in each source database:
- ModelSEED rxn07298 (R07466): 2 H+ + 5alpha-Campestan-3-one = Campestanol
